Candidate Homo sapiens genes, from OCR of the figure and alias matching: VEGFA, IL17A, TNF, SPACA9, SPG21, PDC, PNKD, IFNA1, FLT1, KDR, FITM1

Caption: The role of VEGFA in the epithelial immune microenvironment of psoriasis. Th17 cell is a product of IL-17A. IL-17A associated with TNF-α stimulates keratinocytes to produce VEGFA. On the one hand, VEGFA induces pDCs to release chemerin and IFN-α, promoting the proliferation of HDMECs and endothelial cells. On the other hand, VEGFA, in combination with VEGFR1/Flt1 and VEGFR2/Flk1, activates downstream pathways
Paper: Vascular Endothelial Growth Factor A VEGFA Inhibition: An Effective Treatment Strategy for Psoriasis. Ya Chen, et al. Int J Mol Sci. 2024 Jan;25(1). PMC10778864, F3
Pathway figure: VEGFA in the epithelial immune microenvironment of psoriasis
